Organism: Nitrosococcus oceani (strain ATCC 19707 / BCRC 17464 / JCM 30415 / NCIMB 11848 / C-107)

Sub-pathway: N-acetyl-alpha-D-glucosamine 1-phosphate from alpha-D-glucosamine 6-phosphate (route II)
Step 2 of 2: Bifunctional protein GlmU, gene glmU (Noc_3072), UniProt Q3J6N3, EC 2.7.7.23, 2.3.1.157
  alpha-D-glucosamine 1-phosphate + acetyl-CoA = N-acetyl-alpha-D-glucosamine 1-phosphate + CoA + H(+) [RHEA:13725]
  N-acetyl-alpha-D-glucosamine 1-phosphate + UTP + H(+) = UDP-N-acetyl-alpha-D-glucosamine + diphosphate [RHEA:13509]
  Cofactors: Mg(2+)
  Location: Cytoplasm
  Function: Catalyzes the last two sequential reactions in the de novo biosynthetic pathway for UDP-N-acetylglucosamine (UDP-GlcNAc). The C-terminal domain catalyzes the transfer of acetyl group from acetyl coenzyme A to glucosamine-1-phosphate (GlcN-1-P) to produce N-acetylglucosamine-1-phosphate (GlcNAc-1-P), which is converted into UDP-GlcNAc by the transfer of uridine 5-monophosphate (from uridine 5-triphosphate), a reaction catalyzed by the N-terminal domain.
  Evidence for the pathway: by sequence model

Sub-pathway: UDP-N-acetyl-alpha-D-glucosamine from N-acetyl-alpha-D-glucosamine 1-phosphate
Step 1 of 1: Bifunctional protein GlmU, gene glmU (Noc_3072), UniProt Q3J6N3, EC 2.7.7.23, 2.3.1.157
  alpha-D-glucosamine 1-phosphate + acetyl-CoA = N-acetyl-alpha-D-glucosamine 1-phosphate + CoA + H(+) [RHEA:13725]
  N-acetyl-alpha-D-glucosamine 1-phosphate + UTP + H(+) = UDP-N-acetyl-alpha-D-glucosamine + diphosphate [RHEA:13509]
  Cofactors: Mg(2+)
  Location: Cytoplasm
  Function: Catalyzes the last two sequential reactions in the de novo biosynthetic pathway for UDP-N-acetylglucosamine (UDP-GlcNAc). The C-terminal domain catalyzes the transfer of acetyl group from acetyl coenzyme A to glucosamine-1-phosphate (GlcN-1-P) to produce N-acetylglucosamine-1-phosphate (GlcNAc-1-P), which is converted into UDP-GlcNAc by the transfer of uridine 5-monophosphate (from uridine 5-triphosphate), a reaction catalyzed by the N-terminal domain.
  Evidence for the pathway: by sequence model

Pathway: UDP-N-acetyl-alpha-D-glucosamine biosynthesis (nucleotide-sugar biosynthesis) in Nitrosococcus oceani (strain ATCC 19707 / BCRC 17464 / JCM 30415 / NCIMB 11848 / C-107).
